Hydrogenase 1 maturation protease (hyaD, b0975, UniProt P19930)

Organism: Escherichia coli K-12 MG1655
EC: 3.4.23.-
General function: protein processing
Specific function: Protease involved in the C-terminal processing of HyaB, the large subunit of hydrogenase 1.

Gene Ontology
Function: aspartic-type endopeptidase activity; enzyme activator activity; metal ion binding; protein processing